Pathway figure: Molecular and cellular actions of Xanthine oxidoreductase (XOR)
Paper: Xanthine oxidoreductase in cancer: more than a differentiation marker. Maria Giulia Battelli, et al. Cancer Med. 2016 Mar;5(3):546-557. PMC4799950, F4
Text mining of the figure suggests these Homo sapiens genes: HIF1A, XDH, NFKB1

Caption: Molecular and cellular actions of Xanthine oxidoreductase (XOR). (A) Signal transduction molecules upregulated by XOR. COX‐2 is an inducible enzyme producing pro‐inflammatory metabolites of arachidonic acid, which are involved in oncogenesis and progression to malignancy by promoting cell proliferation and migration. COX‐2 expression requires the phosphorylation of NF‐κB and could be inhibited by XOR , but stimulated by uric acid . NF‐kB is a transcription factor that may be activated by XOR‐produced reactive oxygen species (ROS) , . NF‐kB activity is a hallmark of chronic inflammation and cancer, because its signaling pathway maintains high expression of a set of antiapoptotic genes. HIF‐1α is a transcription factor implicated in cancer development and progression by promoting the expression of angiogenic target genes, including vascular endothelial growth factor. In normoxic conditions, activated NF‐kB contributes to the expression and activity of HIF‐1α together with ROS, including XOR‐derived ROS . Peroxisome proliferator‐activated receptor gamma (PPAR)‐γ is a ligand‐activated intracellular transcription factor, included in the nuclear hormone receptor superfamily that has an antitumorigenic and antiproliferative action by favoring cell differentiation and inhibiting angiogenesis. XOR stimulated the activation of PPAR‐γ through the ROS produced by its NADH‐oxidizing activity . (B) Cell differentiation aspects affected by XOR. Milk fat droplet production and secretion requires the formation of a complex between XOR, adipophilin and butyrophilin . Thus, in lactating mammary epithelium of mice, XOR expression is essential to maintain lactation , possibly because XOR regulates the binding of fat droplets to the apical cell membrane and their secretion . Pluristratified epithelium orthokeratinization was associated to XOR expression and conversion of xanthine dehydrogenase (XDH) to xanthine oxidase (XO) in ovariectomized mice after hormonal induction of vaginal epithelium hyperplasia, suggesting that XOR activity is required for the orthokeratinization pathway of differentiation . Adipogenesis is controlled by a cascade of factors that includes XOR as a regulator of the adipogenic process. Indeed, in vivo the level of XOR expression correlates with fat accumulation in mice and XOR activity was linked to the adipogenic transcription factor PPAR‐γ . Epithelial to mesenchymal transition was observed in primary renal epithelial cells from XOR−/− mice . Not only the cell morphology changed from a cuboidal to a myofibroblastic shape, but also immunohistochemical analysis showed a positive staining for markers of mesenchymal cell type, suggesting that XOR expression is needed for epithelial differentiation in mouse kidney. Migratory capacity in vitro was inversely correlated with XOR expression in epithelial cell lines derived from breast cancer .
